Slc4a9 (MGI:MGI:2443384)
GO-CAM causal activity model. Organism: Mus musculus.

Other statements:
- Slc4a9 (located in apical part of cell (part of 3rd ventricle choroid plexus; part of ependymal cell)) [sequence similarity: PMID 14592810]
- Slc4a9 (located in membrane) [direct assay: PMID 17409310]
- apical part of cell (part of 3rd ventricle choroid plexus) [direct assay: PMID 14592810]